Organism: Homo sapiens
Source: CORUM
Cell line: HEK293 cells
Purification: bioluminescence resonance energy transfer; coimmunoprecipitation
Reference: PMID 32973514

Subunits (2):
- AGTR1 (angiotensin II receptor type 1): Type-1 angiotensin II receptor
- F2R (coagulation factor II thrombin receptor): Proteinase-activated receptor 1

Complex: AGTR1-F2R complex
Angiotensin II (AngII) and thrombin are two key regulators in the vascular system by regulating blood flow and pressure and the coagulation, respectively, with implications in many vascular disorders including hypertension, atherosclerosis, and restenosis after balloon angioplasty. The positive action of PAR1 (F2R) on AT1R activation was contrasted with its apparent inhibition of AT1R internalization and its endosomal trafficking (PMID: 32973514).
Synonyms: AGTR1-PAR1 complex
Functions: G protein-coupled receptor signaling pathway; regulation of blood pressure; regulation of blood coagulation; angiotensin-activated signaling pathway; thrombin-activated receptor signaling pathway
